Peptide-with-C-terminal-Glycine (cpd36375) in ModelSEED biochemistry

formula C4H6N2O3R2, charge 0; SMILES *[NH2+][C@@H](*)C(=O)NCC(=O)[O-]

Synonyms: C-terminal L-amino acid-glycine residue; a peptide with a C-terminal glycine

MetaCyc Peptide-with-C-terminal-Glycine; ChEBI 172940

Formed in:
- H2O + Peptide-with-internal-glycine <=> N-Terminal amino acid + Peptide-with-C-terminal-Glycine (rxn41944, EC 3.4.22.25)
- H2O + Peptide-with-penultimate-Glycine <=> alpha-Amino acid + Peptide-with-C-terminal-Glycine (rxn43306, EC 3.4.17.4)